EC 1.14.18.1: tyrosinase (BRENDA) (part 10 of 21)
Reaction: 2 L-dopa + O2 = 2 dopaquinone + 2 H2O

Thangasamy, T.; Sittadjody, S.; Lanza-Jacoby, S.; Wachsberger, P.R.; Limesand, K.H.; Burd, R. Quercetin selectively inhibits bioreduction and enhances apoptosis in melanoma cells that overexpress tyrosinase (2007), Nutr. Cancer, 59, 258-268.
Organisms: Agaricus bisporus
Substrates and products: 3,3',4',5,7-pentahydroxyflavone + 1/2 O2 -> ? (quercetin)
Inhibitors (-): quercetin (decreases the rate of bioreduction to a greater degree in tyrosinase overexpressing clones)
Specific activity: 150 U/ml of tyrosinase
Source tissue: commercial preparation
Variants: tyrosinase overexpressing clones
Names used: tyrosinase

Abdel-Halim, O.B.; Marzouk, A.M.; Mothana, R.; Awadh, N. A new tyrosinase inhibitor from Crinum yemense as potential treatment for hyperpigmentation (2008), Pharmazie, 63, 405-407.
Organisms: Agaricus bisporus
Substrates and products: L-dopa + 1/2 O2 -> L-dopaquinone + H2O
Inhibitors (-): (+)haemanthamine; 1,10-bis(1,10-carboxyethyl) ether; 6-hydroxy-2H-pyran-3-carbaldehyde (a new tyrosinase inhibitor from Crinum yemense, testing for tyrosinase inhibiting activity, based on structural similarity to kojic acid. It shows a concentration-dependant reduction in tyrosinase activity similar to kojic acid in an in vitro assay, more potent than kojic acid); benzoic acid; kojic acid
IC50: 0.0422 mM for 6-hydroxy-2H-pyran-3-carbaldehyde; 0.0752 mM for kojic acid
Source tissue: commercial preparation
Application: drug development (the inhibitor could be used as a skin whitening agent, but further evaluation of its cytotoxicity should be carried out to decide if it could be used safely as a therapeutic agent)
Names used: tyrosinase

Brack, A.; Hellmann, N.; Decker, H. Kinetic properties of hexameric tyrosinase from the crustacean Palinurus elephas (2008), Photochem. Photobiol., 84, 692-699.
Organisms: Palinurus elephas
Protein: european spiny lobsters from the Northern Atlantic Sea
Reaction and mechanism: L-tyrosine + O2 = dopaquinone + H2O (EC 1.14.18.1, catalyze hydroxylation of monophenols to o-diphenols and their subsequent oxidation to o-quinones)
Substrates and products: dopamine + 1/2 O2 -> dopamine quinone + H2O (diphenol); tyramine + O2 -> 4-(2-aminoethyl)cyclohexa-3,5-diene-1,2-dione + H2O (monophenol)
Inhibitors (-): mimosine (inhibits monophenolhydroxylase and diphenoloxidase activity, inhibits the activity at concentrations in the microM-range, competitive inhibition); Phenylthiourea (PTU, copper-chelating reagent, inhibits monophenolhydroxylase and diphenoloxidase activity, inhibits the activity strongly even at concentrations in the nM-range, noncompetitive inhibitor, inhibition with PTU is reversible)
Ki: 0.000068 mM for Phenylthiourea (with dopamine as substrate); 0.000892 mM for Phenylthiourea (with tyramine as substrate); 0.172 mM for mimosine (with tyramine as substrate); 0.536 mM for mimosine (with dopamine as substrate)
KM: 1.6 mM for tyramine (inhibitor is mimosine); 1.6 mM for tyramine (inhibitor is phenylthiourea); 3.4 mM for dopamine (inhibitor is phenylthiourea); 4.2 mM for dopamine (inhibitor is mimosine)
kcat: 5 s-1 for tyramine (inhibitor is mimosine); 5 s-1 for tyramine (inhibitor is phenylthiourea); 135 s-1 for dopamine (inhibitor is phenylthiourea); 144 s-1 for dopamine (inhibitor is mimosine)
Source tissue: hemolymph (obtained by punction through the intersegmental skin between the carapax and abdomen of a living animal)
Subunits: hexamer (detected by alkaline PAGE)
Purification: by ion exchange chromatography at pH 8.5 with a linear NaCl gradient
Names used: tyrosinase

Veljovic-Jovanovic, S.; Kukavica, B.; Navari-Izzo, F. Characterization of polyphenol oxidase changes induced by desiccation of Ramonda serbica leaves (2008), Physiol. Plant., 132, 407-416.
Organisms: Ramonda serbica
Substrates and products: caffeic acid + 1/2 O2 -> caffeoyl quinone + H2O; chlorogenic acid + 1/2 O2 -> chlorogenoquinone + H2O; L-dopa + 1/2 O2 -> L-dopaquinone + H2O; methylcatechol + O2 -> 4-methyl-1,2-benzoquinone + H2O; pyrogallol + 1/2 O2 -> (not stated)
Activators (+): plants are subjected to drought-to-near complete water loss (approximately 2% relative water content, RWC) and several fold higher PPO activity is detected in desiccated leaves
Inhibitors (-): diethyldithiocarbamate; DTT; KCN; no inhibitory effect of Na3N; salicylic hydroxamic acid
Source tissue: leaf
Names used: polyphenol oxidase; PPO
Organism: Ramonda serbica

Lin, Y.P.; Hsu, F.L.; Chen, C.S.; Chern, J.W.; Lee, M.H. Constituents from the Formosan apple reduce tyrosinase activity in human epidermal melanocytes (2007), Phytochemistry, 68, 1189-1199.
Organisms: Agaricus bisporus, Homo sapiens
Substrates and products: L-dopa + 1/2 O2 -> L-dopaquinone + H2O [Homo sapiens]; L-tyrosine + O2 + AH2 -> L-dopa + H2O + A [Agaricus bisporus]; tyrosine + O2 + AH2 -> L-dopa + H2O + A [Homo sapiens]
Inhibitors (-): 3-hydroxyphloretin (constituents from the formosan apple (Malus doumeri var. formosana), exhibits a dose-dependent inhibitory effect on mushroom tyrosinase activity, competitive inhibitor. Enzyme kinetics study of 3-hydroxyphloretin as inhibitor with various concentrations of the L-tyrosine substrate (15.625, 31.25, 62.5, 125, 250, 500 microM)) [Agaricus bisporus]; 3-hydroxyphloretin (constituents from the formosan apple (Malus doumeri var. formosana), inhibition 73%, shows substantial cellular tyrosinase inhibitory activity at a concentration of 100 microM) [Homo sapiens]; 3-hydroxyphloridzin [Homo sapiens]; arbutin (commercially available depigmenting agent, used as a positive control) [Homo sapiens]; ascorbic acid (exhibits less tyrosinase-inhibitory activity than 3-hydroxyphloretin or catechol) [Homo sapiens]; catechol (constituents from the formosan apple (Malus doumeri var. formosana)) [Agaricus bisporus]; catechol (constituents from the formosan apple (Malus doumeri var. formosana), inhibition 78%, shows substantial cellular tyrosinase inhibitory activity at a concentration of 100 microM) [Homo sapiens]; chrysin [Homo sapiens]; ellagic acid (exhibits less tyrosinase-inhibitory activity than 3-hydroxyphloretin or catechol) [Homo sapiens]; hydroquinone (exhibits less tyrosinase-inhibitory activity than 3-hydroxyphloretin or catechol, very toxic to HEMn cell) [Homo sapiens]; phloretin [Homo sapiens]; phloridzin [Homo sapiens]; pinosylvin (inhibition of 32%) [Homo sapiens]; protocatechuic acid (inhibition of 34%) [Homo sapiens]; quercetin (inhibition of 36%) [Homo sapiens]; rutin [Homo sapiens]
IC50: 0.0006 mM for 3-hydroxyphloretin (potent hydroxyl radical-scavenging, phloretin, quercetin, 3-hydroxyphloretin, catechol, and pinosylvin have the strongest hydroxyl radical-scavenging properties) [Homo sapiens]; 0.0008 mM for phloretin (the effect of the formosan apple constituents on hydroxyl radical-scavenging activity. Phloretin, quercetin, 3-hydroxyphloretin, catechol, and pinosylvin have the strongest hydroxyl radical-scavenging properties) [Homo sapiens]; 0.0011 mM for catechol (potent hydroxyl radical-scavenging, phloretin, quercetin, 3-hydroxyphloretin, catechol, and pinosylvin have the strongest hydroxyl radical-scavenging properties) [Homo sapiens]; 0.0012 mM for quercetin (the effect of the formosan apple constituents on hydroxyl radical-scavenging activity, phloretin, quercetin, 3-hydroxyphloretin, catechol, and pinosylvin have the strongest hydroxyl radical-scavenging properties) [Homo sapiens]; 0.0025 mM for pinosylvin (the effect of the formosan apple constituents on hydroxyl radical-scavenging activity, phloretin, quercetin, 3-hydroxyphloretin, catechol, and pinosylvin have the strongest hydroxyl radical-scavenging properties) [Homo sapiens]; 0.022 mM for catechol (cellular tyrosinase-reducing activities, reduction of tyrosinase in HEMn cells) [Homo sapiens]; 0.03 mM for 3-hydroxyphlorizin (the effect of the formosan apple constituents on hydroxyl radical-scavenging activity) [Homo sapiens]; 0.032 mM for 3-hydroxyphloretin (cellular tyrosinase-reducing activities, reduction of tyrosinase in HEMn cells) [Homo sapiens]; 0.042 mM for protocatechuic acid (the effect of the formosan apple constituents on hydroxyl radical-scavenging activity) [Homo sapiens]; 0.045 mM for chrysin (the effect of the formosan apple constituents on hydroxyl radical-scavenging activity) [Homo sapiens]; 0.0634 mM for 3-hydroxyphloretin (exhibits a dose-dependent inhibitory effect on mushroom tyrosinase activity, enzyme kinetics study of 3-hydroxyphloretin as inhibitor with various concentrations of the L-tyrosine substrate (15.625, 31.25, 62.5, 125, 250, 500 microM)) [Agaricus bisporus]; 0.08 mM for rutin (the effect of the formosan apple constituents on hydroxyl radical-scavenging activity) [Homo sapiens]; 0.087 mM for phloridzin (the effect of the formosan apple constituents on hydroxyl radical-scavenging activity) [Homo sapiens]; 3 mM for arbutin [Homo sapiens]
KM: 0.39 mM for L-tyrosine [Agaricus bisporus]
Specific activity: mushroom tyrosinase purified enzyme assay with 5000 U/ml [Agaricus bisporus]
Source tissue: HEMn cell [Homo sapiens]; melanocyte [Homo sapiens]
Application: drug development (3-hydroxyphloretin and catechol isolated from the formosan apple, may be useful as cosmetic agents to stimulate skin whitening) [Homo sapiens]
Names used: tyrosinase [Homo sapiens, Agaricus bisporus]

Ryu, Y.B.; Westwood, I.M.; Kang, N.S.; Kim, H.Y.; Kim, J.H.; Moon, Y.H.; Park, K.H. Kurarinol, tyrosinase inhibitor isolated from the root of Sophora flavescens (2008), Phytomedicine, 15, 612-618.
Organisms: Agaricus bisporus
Substrates and products: 3,4-dihydroxyphenylalanine + 1/2 O2 -> dopaquinone + H2O; L-tyrosine + O2 + AH2 -> L-3,4-dihydroxyphenylalanine + H2O + A
Inhibitors (-): kurarinol (from the root of Sophora flavescens, shows no antibacterial activity, competitive inhibitor. Is 50times more potent than lavandulylated flavanones sophoraflavanone G and kurarinone); kurarinone (from the root of Sophora flavescens, exhibits potent antibacterial activity, noncompetitive inhibitor, binds at an allosteric site); sophoraflavanone G (from the root of Sophora flavescens, exhibits potent antibacterial activity, noncompetitive inhibitor)
Ki: 0.000045 mM for kurarinol; 0.0041 mM for kurarinone; 0.0074 mM for sophoraflavanone G
IC50: 0.0001 mM for kurarinol; 0.0022 mM for kurarinone; 0.0047 mM for sophoraflavanone G
Source tissue: commercial preparation
pH optimum: 6.5 (enzyme assay at)
Temperature optimum: 37 °C (enzyme assay at)
Application: drug development (kurarinol has the potential to be further developed as effective and safe anti-browning and skin-whitening agent)
Names used: monophenol, polyphenol oxidase; tyrosinase

Ullah, F.; Hussain, H.; Hussain, J.; Bukhari, I.A.; Khan, M.T.; Choudhary, M.I.; Gilani, A.H.; Ahmad, V.U. Tyrosinase inhibitory pentacyclic triterpenes and analgesic and spasmolytic activities of methanol extracts of Rhododendron collettianum (2007), Phytother. Res., 21, 1076-1081.
Organisms: Agaricus bisporus
Substrates and products: L-dopa + 1/2 O2 -> L-dopaquinone + H2O
Inhibitors (-): 2alpha,3alpha,23-trihydroxyolean-12-en-28-oic acid (pentacyclic triterpene extracted from Rhododendron collettianum); 3beta, 23, 24-trihydroxyolean-12-en-28-oic acid (pentacyclic triterpene extracted from Rhododendron collettianum); arjungenin (pentacyclic triterpene extracted from Rhododendron collettianum); arjunilic acid (pentacyclic triterpene extracted from Rhododendron collettianum, most potent inhibitor, have potential to be used for the treatment of hyperpigmentation associated with the high production of melanocytes); bayogenin (pentacyclic triterpene extracted from Rhododendron collettianum); betulinic acid (pentacyclic triterpene extracted from Rhododendron collettianum); erythrodiol (pentacyclic triterpene extracted from Rhododendron collettianum); kojic acid (used as a positive control); L-mimosine (used as a positive control); maslinic acid (pentacyclic triterpene extracted from Rhododendron collettianum); methyl arjunolate (pentacyclic triterpene extracted from Rhododendron collettianum)
IC50: 0.001 mM for arjunilic acid; 0.0011 mM for bayogenin; 0.00112 mM for 2alpha,3alpha,23-trihydroxyolean-12-en-28-oic acid; 0.0017 mM for maslinic acid; 0.00214 mM for betulinic acid; 0.002345 mM for methyl arjunolate; 0.00312 mM for erythrodiol; 0.00368 mM for L-mimosine; 0.006577 mM for arjungenin; 0.01102 mM for 3beta, 23, 24-trihydroxyolean-12-en-28-oic acid; 0.01667 mM for kojic acid
Source tissue: commercial preparation
pH optimum: 6.8 (tyrosinase inhibition assay at)
Application: drug development (tyrosinase inhibitors can be clinically useful for the treatment of some dermatological disorders associated with melanin hyperpigmentation)
Names used: tyrosinase

Parvez, S.; Kang, M.; Chung, H.S.; Bae, H. Naturally occurring tyrosinase inhibitors: mechanism and applications in skin health, cosmetics and agriculture industries (2007), Phytother. Res., 21, 805-816.
Organisms: Agaricus bisporus, Beta vulgaris, Neurospora crassa, Streptomyces glaucescens
Inhibitors (-): (+)-gallocatechin-3-O-gallate (GCG, tyrosinase inhibitor) [Agaricus bisporus, Beta vulgaris, Neurospora crassa, Streptomyces glaucescens]; (-)-epicatechin-3-O-gallate (ECG, tyrosinase inhibitor) [Agaricus bisporus, Beta vulgaris, Neurospora crassa, Streptomyces glaucescens]; (-)-epigallocatechin-3-O-gallate (EGCG, tyrosinase inhibitor) [Agaricus bisporus, Beta vulgaris, Neurospora crassa, Streptomyces glaucescens]; 3,4-dihydroxycinnamic acid (noncompetitive inhibition) [Agaricus bisporus]; 4-hydroxy-3-methoxycinnamic acid (noncompetitive inhibition) [Agaricus bisporus]; 5-hydroxymethyl-2-furfural (noncompetitive inhibition) [Agaricus bisporus]; 9-hydroxy-4-methoxypsoralen (noncompetitive inhibition) [Agaricus bisporus]; Agaritine (uncompetitive inhibition) [Agaricus bisporus]; aloesin (noncompetitive inhibition) [Agaricus bisporus]; anacardic acid (competitive inhibition) [Agaricus bisporus]; Anisaldehyde (noncompetitive inhibition) [Agaricus bisporus]; Anisic acid (uncompetitive inhibition) [Agaricus bisporus]; arbutin (tyrosinase inhibitor) [Agaricus bisporus, Beta vulgaris, Neurospora crassa, Streptomyces glaucescens]; ascorbic acid (tyrosinase inhibitor) [Agaricus bisporus, Beta vulgaris, Neurospora crassa, Streptomyces glaucescens]; azelaic acid (tyrosinase inhibitor) [Agaricus bisporus, Beta vulgaris, Neurospora crassa, Streptomyces glaucescens]; catechin (tyrosinase inhibitor) [Agaricus bisporus, Beta vulgaris, Neurospora crassa, Streptomyces glaucescens]; cumic acid (noncompetitive inhibition) [Agaricus bisporus]; cuminaldehyde (noncompetitive inhibition) [Agaricus bisporus]; glabridine (tyrosinase inhibitor) [Agaricus bisporus, Beta vulgaris, Neurospora crassa, Streptomyces glaucescens]; glyasperin C (tyrosinase inhibitor) [Agaricus bisporus, Beta vulgaris, Neurospora crassa, Streptomyces glaucescens]; glycolic acid (tyrosinase inhibitor) [Agaricus bisporus, Beta vulgaris, Neurospora crassa, Streptomyces glaucescens]; hydroquinone (tyrosinase inhibitor) [Agaricus bisporus]; hydroquinone (HQ, tyrosinase inhibitor) [Beta vulgaris, Neurospora crassa, Streptomyces glaucescens]; hydroxyanisole (tyrosinase inhibitor) [Agaricus bisporus, Beta vulgaris, Neurospora crassa, Streptomyces glaucescens]; kaempferol (competitive inhibition) [Agaricus bisporus]; kojic acid (tyrosinase inhibitor) [Agaricus bisporus, Beta vulgaris, Neurospora crassa, Streptomyces glaucescens]; monobenzyl hydroquinone (benoquin, PBP, tyrosinase inhibitor) [Agaricus bisporus, Beta vulgaris, Neurospora crassa, Streptomyces glaucescens]; oxyresveratrol [Agaricus bisporus]; p-coumaric acid (mixed inhibition) [Agaricus bisporus]; trans-cinnamaldehyde (competitive inhibition) [Agaricus bisporus]
IC50: 0.0001 mM for anacardic acid [Agaricus bisporus]; 0.001 mM for oxyresveratrol [Agaricus bisporus]; 0.03 mM for Agaritine [Agaricus bisporus]; 0.034 mM for (-)-epigallocatechin-3-O-gallate (competitive inhibition) [Agaricus bisporus]; 0.035 mM for (+)-gallocatechin-3-O-gallate (competitive inhibition) [Agaricus bisporus]; 0.04 mM for arbutin [Agaricus bisporus]; 0.05 mM for cuminaldehyde [Agaricus bisporus]; 0.1 mM for aloesin [Agaricus bisporus]; 0.2 mM for 9-hydroxy-4-methoxypsoralen [Agaricus bisporus]; 0.23 mM for kaempferol [Agaricus bisporus]; 0.26 mM for cumic acid [Agaricus bisporus]; 0.38 mM for Anisaldehyde [Agaricus bisporus]; 0.68 mM for Anisic acid [Agaricus bisporus]; 0.85 mM for trans-cinnamaldehyde [Agaricus bisporus]; 0.97 mM for 3,4-dihydroxycinnamic acid [Agaricus bisporus]; 0.97 mM for 4-hydroxy-3-methoxycinnamic acid [Agaricus bisporus]; 0.98 mM for 5-hydroxymethyl-2-furfural [Agaricus bisporus]; 3.65 mM for p-coumaric acid [Agaricus bisporus]
Subunits: dimer [Agaricus bisporus]; monomer [Neurospora crassa]; monomer (1 * 30900) [Streptomyces glaucescens]
Molecular weight: 13400 Da (two subunits) [Agaricus bisporus]; 30900 Da [Streptomyces glaucescens]; 40000 Da [Beta vulgaris]; 43000 Da (two subunits) [Agaricus bisporus]; 46000 Da [Neurospora crassa]
Names used: polyphenol oxidase [Beta vulgaris, Neurospora crassa, Agaricus bisporus, Streptomyces glaucescens]; tyrosinase [Beta vulgaris, Neurospora crassa, Agaricus bisporus, Streptomyces glaucescens]

Leu, Y.L.; Hwang, T.L.; Hu, J.W.; Fang, J.Y. Anthraquinones from Polygonum cuspidatum as tyrosinase inhibitors for dermal use (2008), Phytother. Res., 22, 552-556.
Organisms: Agaricus bisporus
Substrates and products: L-dopa + 1/2 O2 -> L-dopaquinone + H2O
Inhibitors (-): anthraglycoside B (anthraquinone, isolated from the root of Polygonum cuspidatum); citreorosein (anthraquinone, isolated from the root of Polygonum cuspidatum); emodin (anthraquinone, isolated from the root of Polygonum cuspidatum); kojic acid; the ranking of the inhibitory potency is physcion > citreorosein = anthraglycoside B = emodin; physcion (anthraquinone, isolated from the root of Polygonum cuspidatum. Most potent tyrosinase inhibition among the four anthraquinones examined, which is comparable to kojic acid)
Source tissue: commercial preparation
Application: drug development (commercial plant extracts containing anthraquinones are being increasingly used for pharmaceuticals, foods and cosmetics due to their wide therapeutic and pharmacological properties)
Names used: tyrosinase

Guan, S.; Su, W.; Wang, N.; Li, P.; Wang, Y. A potent tyrosinase activator from Radix Polygoni multiflori and its melanogenesis stimulatory effect in B16 melanoma cells (2008), Phytother. Res., 22, 660-663.
Organisms: Agaricus bisporus, Mus musculus
Substrates and products: L-3,4-dihydroxyphenylalanine + 1/2 O2 -> L-dopaquinone + H2O [Mus musculus]; L-dopa + 1/2 O2 -> L-dopachrome + H2O [Agaricus bisporus]
Activators (+): 2,3,5,4'-tetrahydroxystilbene-2-O-beta-D-glucoside (THSG, tyrosinase activator isolated from Radix Polygoni multiflori) [Agaricus bisporus]; 2,3,5,4'-tetrahydroxystilbene-2-O-beta-D-glucoside (THSG, tyrosinase activator isolated from Radix Polygoni multiflori. It significantly increases the activity of murine tyrosinase and stimulates melanin biosynthesis in B16 melanoma cells. THSG is found to be non-cytotoxic to B16 melanoma cells at a concentration of 0.1-12.5 microg/ml) [Mus musculus]; chrysophanol (anthraquinone) [Mus musculus]; chrysophanol (anthraquinone, slightly activates tyrosinase) [Agaricus bisporus]; emodin (anthraquinone) [Mus musculus]; emodin (anthraquinone, slightly activates tyrosinase) [Agaricus bisporus]; gallic acid [Mus musculus, Agaricus bisporus]; physcion (anthraquinone) [Mus musculus]; physcion (anthraquinone, slightly activates tyrosinase) [Agaricus bisporus]
Specific activity: for the mushroom tyrosinase activity assay, mushroom tyrosinase with 100 U/ml is used [Agaricus bisporus]
Source tissue: B-16 cell [Mus musculus]; commercial preparation [Agaricus bisporus]
Application: drug development (activators of tyrosinase with stimulatory effects on melanogenesis are beneficial for the treatment of hypopigmentation diseases. 2,3,5,4'-tetrahydroxystilbene-2-O-beta-D-glucoside is a potent tyrosinase activator and stimulator of melanogenesis with potential for the treatment of hypopigmentation disease) [Mus musculus]; drug development (activators of tyrosinase with stimulatory effects on melanogenesis are beneficial for the treatment of hypopigmentation diseases. THSG is a potent tyrosinase activator and stimulator of melanogenesis with potential for the treatment of hypopigmentation disease) [Agaricus bisporus]
Names used: murine tyrosinase (from cultured B16 cells) [Mus musculus]; tyrosinase [Mus musculus, Agaricus bisporus]

Schweikardt, T.; Olivares, C.; Solano, F.; Jaenicke, E.; Garcia-Borron, J.C.; Decker, H. A three-dimensional model of mammalian tyrosinase active site accounting for loss of function mutations (2007), Pigment Cell Res., 20, 394-401.
Organisms: Mus musculus
Protein: Tyr (P11344)
Substrates and products: L-tyrosine + O2 + AH2 radioactive substrate L-[3,5-3H]-tyrosine, specific activity 50 Ci/mmol; products: L-dopa + H2O + A
Metals and ions: copper the active site of the tyrosinase model shows the same structural conformation as in sTyr and ibCO, where two copper ions are coordinated by three histidines each, forming a binuclear type 3 copper site similar to that of the template structure
Variants: M374G potential to delete the enzymatic activity of Tyr. Major effect on the active site: the packing density of this normally rigid environment is significantly lowered when the original amino acid is mutated to the smaller glycine because the missing side chain of G374 can neither anchor the loop nor orient the side chain of H367; M374G/S375G Tyr-GG double mutant, potential to delete the enzymatic activity of Tyr. The M374G/S375G mutation, designated Tyr-GG, replaces two residues present in mTyr by the equivalent residues in mTyrp1 and could potentially modify the enzymatic properties of the protein, when compared with wild-type Tyr. Analysis of the behaviour of the individual mutants M374G and S374G indicates that loss of enzymatic activity in Tyr-GG is mostly because of the M374G mutation; S375G potential to delete the enzymatic activity of Tyr
Molecular weight: 58000 corresponds to the fully deglycosylated protein backbone. Western blot analysis
Cloning: the wild-type Tyr and mutant constructs are transiently expressed in human embryonic kidney (HEK) 293T cells for functional analysis
Names used: mTyr; phenoloxidase; tyr; tyrosinase

Magid, A.A.; Voutquenne-Nazabadioko, L.; Bontemps, G.; Litaudon, M.; Lavaud, C. Tyrosinase inhibitors and sesquiterpene diglycosides from Guioa villosa (2008), Planta Med., 74, 55-60.
Organisms: Agaricus bisporus
Substrates and products: L-dopa + 1/2 O2 -> L-dopaquinone + H2O; L-tyrosine + O2 + AH2 -> L-dopa + H2O + A
Inhibitors (-): 3-O-[2,6-di-O-alpha-L-rhamnopyranosyl-beta-D-galactopyranosyl]-quercetin (from Guioa villosa leaf extract); apigenin 4'-O-beta-D-glucopyranoside (from Guioa villosa leaf extract); betulin (from Guioa villosa leaf extract); chrysoeriol 4'-O-beta-D-glucopyranoside (from Guioa villosa leaf extract); crenulatoside A (from Guioa villosa leaf extract, inhibition at 5 mg/ml 23.7%); crenulatoside B (from Guioa villosa leaf extract); crenulatoside C (from Guioa villosa leaf extract); crenulatoside D (from Guioa villosa leaf extract); epicatechin-(4beta-8, 2beta-O-7)-epicatechin-(4beta-8)-epicatechin (from Guioa villosa leaf extract, inhibition at 5 mg/ml 34.6%); kojic acid (used as standard inhibitor for the tyrosinase); lupeol (from Guioa villosa leaf extract); luteolin 4'-O-beta-D-glucopyranoside (from Guioa villosa leaf extract, inhibition at 5 mg/ml 14%); mauritianin (from Guioa villosa leaf extract); soyacerebroside I (from Guioa villosa leaf extract, inhibition at 5 mg/ml 86.3%)
IC50: 0.68 mM for kojic acid; 1.13 mM for soyacerebroside I; 1.44 mM for betulin; 2.24 mM for lupeol
Specific activity: 2400 U/ml mushroom tyrosinase
pH optimum: 6.8 (assay at)
Names used: tyrosinase

Westerholm-Parvinen, A.; Selinheimo, E.; Boer, H.; Kalkkinen, N.; Mattinen, M.; Saloheimo, M. Expression of the Trichoderma reesei tyrosinase 2 in Pichia pastoris: isotopic labeling and physicochemical characterization (2007), Protein Expr. Purif., 55, 147-158.
Organisms: Trichoderma reesei
Protein: A0ZXZ4
Substrates and products: L-dopa + 1/2 O2 -> L-dopaquinone + H2O; L-tyrosine + O2 + AH2 -> L-dopa + H2O + A
Metals and ions: copper (correct copper concentration in the growth medium is critical for the expression of this copper containing enzyme. Optimization of the copper concentration and the expression conditions lead to a 10fold increase in the expression level of processed active histidine tagged TYR2)
Post-translational modification: glycoprotein (TYR2 expressed in Pichia pastoris is post-translationally modified. The C-terminal domain of 153 amino acids of the protein is proteolytically cleaved off from the catalytic domain and the only potential N-glycosylation site is glycosylated)
Molecular weight: 45000 Da (a protein of approximately 45 kDa could be detected in samples from most of the transformants. The full length of the TYR2 has a predicted molecular weight of 60.4 kDa, so the enzyme detected by Western blot analysis has a significantly lower mass)
pH optimum: 6 (PpTYR2 has an optimum at pH 6, whereas TrTYR2 has a broader pH optimum)
pH range: 5-8 (determination of the pH optimum of TYR2 is carried out with 2 mM L-tyrosine as the substrate, at a pH range of 5-8, and measuring the enzyme activity spectrophotometrically)
Cloning: expressed in Pichia pastoris
Purification: Ni2+ Sepharose FF column and further purified by gel filtration on a Sephacryl-S 100 HR gel filtration column
Application: biotechnology (the produced enzyme has similar properties as the one produced in the native Trichoderma reesei host and expression in the Pichia pastoris provides good opportunities for future protein engineering, screening and functional studies of this important class of enzymes)
Names used: monophenol, o-diphenol: oxygen oxidoreductase; TYR2; tyrosinase 2

Olcer, H.; Kocacaliskan, I. Excess boron reduces polyphenol oxidase activities in embryo and endosperm of maize seed during germination (2007), Z. Naturforsch. C, 62, 111-115.
Organisms: Zea mays
Protein: cv. Arifiye
Substrates and products: caffeic acid + 1/2 O2 -> caffeoyl quinone + H2O; catechol + 1/2 O2 -> 1,2-benzoquinone + H2O; dopa + 1/2 O2 -> dopaquinone + H2O; catalyse the hydroxylation of monophenols to o-dihydroxyphenols (E.C. 1.14.18.1), and the oxidation of o-dihydroxyphenols to o-quinones (E.C. 1.10.3.2). PPO activities with diphenolic substrates are higher than with monophenolic substrate (tyrosine) in both embryo and endosperm tissues. Time course of PPO activities in embryo and endosperm of maize seeds treated with boron during and following germination is shown; tyrosine + O2 + AH2 -> dopa + H2O + A
Metals and ions: boron (boron in an essential micronutrient required for growth and development of plants. Boron treatments: Germination of maize seeds is not effected by boron concentrations up to 10 mM but decreased by 20 mM boron. Excess boron lowers the PPO activity in seed tissues during germination of maize. Time course of PPO activities in embryo and endosperm of maize seeds treated with boron during and following germination is shown)
Specific activity: time course of PPO activities in embryo and endosperm of maize seeds treated with boron during and following germination is shown
Source tissue: embryo (of maize seeds); endosperm (of maize seeds); seed
Application: agriculture (application of boron at high concentrations (10 and 20 mM) to maize seeds or even application very near to the seeds is not advisable)
Names used: polyphenol oxidase; PPO

Sutay Kocabas, D.; Pearson, A.R.; Phillips, S.E.; Bakir, U.; Ogel, Z.B.; McPherson, M.J.; Trinh, C.H. Crystallization and preliminary X-ray analysis of a bifunctional catalase-phenol oxidase from Scytalidium thermophilum (2009), Acta Crystallogr. Sect. F, 65, 486-488.
Organisms: Mycothermus thermophilus
Protein: type culture Humicola insolens, ATCC 16454
Natural substrates and products: CATPO shows both catalase and phenol oxidase activities, its major activity is the catalase-mediated decomposition of hydrogen peroxide, but it also catalyzes peroxide-independent phenol oxidation
Subunits: tetramer (tetramer in solution)
Crystal structure: sitting drop vapor diffusion method using 28% (w/v) PEG 1500, 100 mM bis-Tris buffer, pH 5.0, at 18°C, and hanging drop vapor diffusion method using 24% (w/v) PEG 2000, 10 mM NaCl, 10 mM CaCl2, and 3% 6-aminocaproic acid in 100 mM bis-Tris buffer, pH 6.5, at 18°C
Purification: anion-exchange column chromatography and gel filtration
Names used: catalase-phenol oxidase (bifunctional enzyme, its major activity is the catalase-mediated decomposition of hydrogen peroxide, but it also catalyzes peroxide-independent phenol oxidation); CATPO

Chen, C.Q.; Li, Z.C.; Pan, Z.Z.; Zhu, Y.J.; Yan, R.R.; Wang, Q.; Yan, J.H.; Chen, Q.X. Inactivation kinetics of polyphenol oxidase from pupae of blowfly (Sarcophaga bullata) in the dimethyl sulfoxide solution (2009), Appl. Biochem. Biotechnol., 160, 2166-2174.
Organisms: Sarcophaga bullata
Substrates and products: L-DOPA + O2 <=> dopaquinone + H2O; L-tyrosine + O2 -> dopaquinone + H2O
Inhibitors (-): DMSO (low concentrations of DMSO (lower than 3.5 M) lead to reversible mixed-type inhibition of the enzyme, 68.0% residual activity at 1.4 M, 52.6% residual activity at 2.1 M, 36.6% residual activity at 2.8 M, complete inhibition at 5.6 M)
IC50: 2350 mM for DMSO (at 30°C)
KM: 1.838 mM for L-Dopa (at 30°C)
Specific activity: 772 µmol/min/mg (at 30°C)
Source tissue: pupa
Purification: ammonium sulfate fractionation, diethylaminoethyl cellulose column chromatography, and Sephadex G-100 gel filtration
Names used: polyphenol oxidase; PPO

Wan, X.; Chai, B.; Liao, Y.; Su, Y.; Ye, T.; Shen, P.; Chen, X. Molecular and biochemical characterization of a distinct tyrosinase involved in melanin production from Aeromonas media (2009), Appl. Microbiol. Biotechnol., 82, 261-269.
Organisms: Aeromonas media, Aeromonas media WS
Protein: B2Z3P7 [Aeromonas media, Aeromonas media WS]
Substrates and products: L-tyrosine + L-dopa + O2 -> L-dopa + dopaquinone + H2O (TyrA has a relatively higher affinity to L-DOPA than many other tyrosinases, the monophenol oxidase activity of this enzyme is undetectable when the concentration of L-dopa was lower than 0.01 mM, while the maximum monophenol oxidase activity is detected with 0.05 mM L-DOPA as cosubstrate) [Aeromonas media, Aeromonas media WS]
Activators (+): SDS (effectively activates the enzyme activity at 0.1 mM) [Aeromonas media]; Triton X-100 (effectively activates the enzyme activity at 0.5 mM) [Aeromonas media]
Inhibitors (-): arbutin (exhibits little inhibitory effect on TyrA with 25.6% inhibition at 10 mM) [Aeromonas media]; EDTA (highly effective inhibitor, complete inhibition at 1 mM) [Aeromonas media]; glutathione (highly effective inhibitor, complete inhibition at 0.5 mM) [Aeromonas media]; NaCl (46.5% inhibition at 0.4 M) [Aeromonas media]; Phenylthiourea (72.2% inhibition at 0.34 mM) [Aeromonas media]; tropolone (highly effective inhibitor, 94% inhibition at 10 mM) [Aeromonas media]
KM: 0.64 mM for L-Dopa (endogenous enzyme, in 50 mM Tris-HCl (pH 7.0), at 30°C) [Aeromonas media]; 1.16 mM for L-Dopa (recombinant enzyme, in 50 mM Tris-HCl (pH 7.0), at 30°C) [Aeromonas media]
Specific activity: 4 µmol/min/mg (enzyme from cell lysate, at 30°C) [Aeromonas media]; 34 µmol/min/mg (purified enzyme, at 30°C) [Aeromonas media]
Function: physiological function (key enzyme involved in melanin formation) [Aeromonas media]
Molecular weight: 58000 Da (SDS-PAGE) [Aeromonas media]
pH optimum: 8 (the optimum pH for monophenol oxidase activity of endogenous and recombinant TyrA is determined to be pH 8.0) [Aeromonas media]; 11 (the optimum pH for diphenol oxidase activity of endogenous TyrA is determined to be pH 11.0 and pH 8.0 for recombinant TyrA) [Aeromonas media]
pH range: 4-10 (TyrA retains more than 90% of its activity after incubation at 4°C for 24 h in a pH range of 4.0-10.0) [Aeromonas media]
Temperature optimum: 50 °C (endogenous enzyme) [Aeromonas media]; 70 °C (recombinant enzyme) [Aeromonas media]
pI: 4.9 (isoelectric focusing) [Aeromonas media]
pH stability: 8-11 (TyrA exhibits optimal monophenol and diphenol oxidase activities under basic conditions (pH above 8.0), when the pH is higher than 10.0 the enzyme starts to lose its activity quickly, it loses nearly 50% of activity after 12 h at pH 11.0. Within the pH range of 4.0-10.0, unlike the endogenous enzyme, the recombinant enzyme shows good stability from neutral to moderately alkaline pH, while it is unstable at acidic conditions.) [Aeromonas media]
Thermal stability: 30-70 °C (endogenous TyrA is stable up to 50°C, but at higher temperatures, it starts to lose activity rapidly, shows half-life times of 30 days, 3 days, 2 days, 5 min, and 1 min at 30°C, 40°C, 50°C, 60°C, and 70°C, respectively. The activity of the recombinant enzyme declines rapidly as the temperature increases to above 40°C.) [Aeromonas media]
Cloning: expressed in Escherichia coli BL21(DE3) cells [Aeromonas media]
Purification: DEAE-cellulose column chromatography [Aeromonas media]
Names used: monophenol, o-diphenol: oxygen oxidoreductase [Aeromonas media]; tyrA (has both monophenol oxidase and diphenol oxidase activity) [Aeromonas media]; tyrosinase [Aeromonas media]